MNXR101369: Malate HNa lactate antiporter

Reaction: 2 PMF [side 1] + (S)-malate [side 1] + (S)-lactate [side 2] + Na(+) [side 2] = 2 PMF [side 2] + (S)-malate [side 2] + (S)-lactate [side 1] + Na(+) [side 1]
Mass and charge balanced. Transport between compartments.

The same reaction in each source database:
- BiGG MALt10 (Malate HNa lactate antiporter): 2 H+ [cytosol] + L-Malate [cytosol] + L-Lactate [extracellular] + Sodium [extracellular] = L-Lactate [cytosol] + Sodium [cytosol] + 2 H+ [extracellular] + L-Malate [extracellular]
- ModelSEED rxn05604 (malate-H+/Na+-lactate antiporter; MALt10): 2 H+ [outside] + L-Malate [outside] + L-Lactate [inside] + Na+ [inside] = 2 H+ [inside] + L-Malate [inside] + L-Lactate [outside] + Na+ [outside]
- VMH L_LACNa1t: 2 h [extracellular] + L-malate [extracellular] + Sodium [cytosol] + L-lactate [cytosol] => 2 h [cytosol] + L-malate [cytosol] + Sodium [extracellular] + L-lactate [extracellular]
- VMH L_LACNa1tpp: 2 h [periplasm] + Sodium [cytosol] + L-lactate [cytosol] + L-malate [periplasm] => 2 h [cytosol] + L-malate [cytosol] + Sodium [periplasm] + L-lactate [periplasm]
